Probiotic-derived peptidoglycan (PG) as a bidirectional regulator linking innate and adaptive immunity
Overview of the immunomodulatory role of bacterial probiotic-derived peptidoglycan: from molecular insights to therapeutic application. Omer Qutaiba B. Allela, et al. Front Microbiol. 2026 Feb 26;17(NA). PMC12980888, F1

Probiotic-derived peptidoglycan (PG) as a bidirectional regulator linking innate and adaptive immunity. (A) PG fragments released in the intestinal lumen are transported across the epithelium via PepT1/PepT2 and sensed intracellularly by NOD1 and NOD2 in epithelial and antigen-presenting cells. Phagocytic uptake by macrophages and dendritic cells further processes PG into immunologically active muropeptides. (B) In innate immune modulation, PG activates two context-dependent pathways: a TLR2-MyD88-IDO1 axis promoting tryptophan catabolism and immune homeostasis, and a NOD1-NF-κB pathway inducing antimicrobial peptide production (e.g., β-defensins). (C) PG-exposed dendritic cells acquire a CD103+ tolerogenic phenotype, up-regulate indoleamine-2,3-dioxygenase (IDO), and promote regulatory T-cell induction. (D) Adaptive immune responses depend on the inflammatory context. In the absence of strong TLR stimulation (PG alone), NOD1/NOD2-RIP2 signaling promotes tolerogenic dendritic cells, expansion of CD4+CD25+FoxP3+ Treg cells, IL-10 production, and mucosal tolerance. When PG signaling coincides with TLR ligands, NOD-TLR crosstalk activates NF-κB, leading to Th1/Th17 differentiation, IgG1 production, and pathogen clearance. Under controlled stimulation, regulatory immunity maintains a balanced Treg/effector response and immune equilibrium. (E) Collectively, these mechanisms explain how probiotic-derived PG bridges innate and adaptive immunity, providing protection against inflammatory disease, while its effects remain strain-, dose-, and context-dependent

Automatic matches of the figure's words to Homo sapiens gene names (unchecked): NOD1, NOD2, TLR2, MYD88, IDO1
